Organism: Homo sapiens
Source: CORUM
Cell line: HCT116 cells
Purification: pull down
Reference: PMID 34244426

Subunits (2):
- MTHFD2 (methylenetetrahydrofolate dehydrogenase (NADP+ dependent) 2, methenyltetrahydrofolate cyclohydrolase): Bifunctional methylenetetrahydrofolate dehydrogenase/cyclohydrolase, mitochondrial
- PARP3 (poly(ADP-ribose) polymerase family member 3): Protein mono-ADP-ribosyltransferase PARP3

Complex: MTHFD2-PARP3 complex
MTHFD2 interacts with PARP3 and enhances the ADP ribosylation activity of PARP3 to promote DNA double strand break repair via non-homologous end-joining.
Functions: nucleus; double-strand break repair via nonhomologous end joining; DNA damage response
